Regulated entity: HR
Type: protein
Organism: Homo sapiens
Identifier: O43593
Protein name: Lysine-specific demethylase hairless

Curated causal relations that act on it:
1. 2-oxoglutarate(2-) (small molecule) up-regulates the activity of HR by chemical activation.
  Evidence (PMID 29981745): Histone lysine demethylases (KDMs) are 2-oxoglutarate-dependent dioxygenases (2-OGDDs) that regulate gene expression by altering chromatin structure.  2-OG is a central intermediate of the Krebs cycle, where it is produced by isocitrate dehydrogenase (IDH) isoenzymes 2 and 3.
2. TP53 (Cellular tumor antigen p53) represses the expression of HR by transcriptional regulation (indirect).
  Evidence (PMID 15489903; Homo sapiens): P53 may downregulate HR through multiple mechanisms including the reported associations with the Rad51 and Rad54 recombinases, and the BLM and WRN helicases.